# Adhesion G protein-coupled receptors, subfamily C
Organism: Homo sapiens
Source: HGNC, mainclass

Members (3):
CELSR1, CELSR2, CELSR3